Compound: Manoalide
KEGG compound C17156

[Properties]
  Formula: C25H36O5
  Exact mass: 416.2563
  Mol weight: 416.55

[Classification]
  Lipids > PR  Prenol lipids > PR01 Isoprenoids > PR0105 C25 isoprenoids (sesterterpenes) > PR010502 Cyclohexane sesterterpenoids

[Cross-references]
  CAS: 75088-80-1
  PubChem: 135626091
  LIPIDMAPS: LMPR0105020001
  KNApSAcK: C00039732
